Type: protein
Organism: Homo sapiens

Targets:
1. [this protein] up-regulates the quantity of alanine (small molecule) by relocalization. PMID 12748860
2. [this protein] up-regulates the quantity of glycine (small molecule) by relocalization. PMID 12748860
3. [this protein] up-regulates the quantity of proline (small molecule) by relocalization. PMID 12748860

Regulator: SLC36A2
Identifier: Q495M3
Protein name: Proton-coupled amino acid transporter 2